A glycan

Properties:
- Mass: 431.5
- Composition: (L2,3dHex-1,4-diulop)1 (L2,6dlyxHex)1 (L2,6dlyxHex3Ndimethyl)1

Name of this glycan: Aclacinomycin A
KEGG glycan G09914
Also called: (L2,3dHex-1,4-diulop)1 (L2,6dlyxHex)1 (L2,6dlyxHex3Ndimethyl)1

Comment:
- Same as: C18638 D02756

Cross-references:
- CCSD
- GlyTouCan: G72883BV
- JCGGDB: JCGG-STR015032
